A KEGG ortholog group

## Pathways
Mismatch repair (map03430)

## Functional classification
KEGG Orthology (KO) > Brite Hierarchies > Protein families: genetic information processing > DNA replication proteins
KEGG Orthology (KO) > Brite Hierarchies > Protein families: genetic information processing > DNA repair and recombination proteins
KEGG Orthology (KO) > Brite Hierarchies > Protein families: signaling and cellular processes > Prokaryotic defense system
Enzymes > 2. Transferases > 2.1  Transferring one-carbon groups > 2.1.1  Methyltransferases > 2.1.1.72  site-specific DNA-methyltransferase (adenine-specific)
DNA replication proteins > Prokaryotic type > DNA Replication Termination Factors > DNA methylation enzymes
DNA repair and recombination proteins > Prokaryotic type > SSBR (single strand breaks repair) > MMR (mismatch excision repair) > Other MMR factors
Prokaryotic defense system > Restriction and modification system (R-M system) > Type II R-M system > DNA methyltransferases

Name of this ortholog: DNA adenine methylase
KEGG ortholog K06223
Symbol: dam
EC: 2.1.1.72

## Genes in model organisms
Escherichia coli K-12 MG1655: dam
Synechocystis sp. PCC 6803: sll0729, mbpA

## Cross-references
COG: COG0338
GO: 0009007

## References
Giacomodonato MN et al. Dam and its role in pathogenicity of Salmonella enterica. J Infect Dev Ctries 3:484-90 (2009) doi:10.3855/jidc.465
Pollak AJ and Reich NO. Proximal recognition sites facilitate intrasite hopping by DNA adenine methyltransferase: mechanistic exploration of epigenetic gene regulation. J Biol Chem 287:22873-81 (2012) doi:10.1074/jbc.M111.332502
